Yilmaz2016 - Genome scale metabolic model - Caenorhabditis elegans (iCEL1273) (BioModels MODEL1604210000): Selenocompound metabolism (indirect)
Organism: Caenorhabditis elegans
2 reactions and 1 gene.

1. ATP:adenylylsulfate 3'-phosphotransferase
   ATP + Adenylylselenate <-> ADP + 3'-Phosphoadenylylselenate + H+  (cytosol)
   Genes: pps-1

2. 3'-Phosphoadenylylselenate + NADPH = Adenosine 3',5'-bisphosphate + Selenite + NADP+ + H+
   3'-Phosphoadenylylselenate + NADPH <-> Adenosine 3',5'-bisphosphate + Selenite + NADP+ + H+  (cytosol)
   Genes: unknown gene